Causal activity model. Organism: Danio rerio.

1. activity of nanog [genetic interaction, mutant phenotype: PMID 32702011]
   is causally upstream of or within negative regulation of canonical Wnt signaling pathway [genetic interaction, mutant phenotype: PMID 32702011]
2. activity of tcf7l1a [genetic interaction: PMID 32702011]
   is causally upstream of or within negative regulation of canonical Wnt signaling pathway [genetic interaction: PMID 32702011]
3. activity of nanog [mutant phenotype: PMID 32702011]
   is causally upstream of or within negative regulation of beta-catenin-TCF complex assembly [mutant phenotype: PMID 32702011]
Other statements:
- molecular_function
- nanog
- negative regulation of beta-catenin-TCF complex assembly

Gene products: nanog, tcf7l1a

Model: negative regulation of canonical wnt signaling enabled by nanog Drer